MNXR96255: Bilirubin monoglucuronide transport via bicarbonate countertransport

Reaction: hydrogencarbonate [side 1] + (4E,15E)-bilirubin IXalpha C8-beta-D-glucuronoside [side 2] = hydrogencarbonate [side 2] + (4E,15E)-bilirubin IXalpha C8-beta-D-glucuronoside [side 1]
Mass and charge balanced. Transport between compartments.
Compounds:
- hydrogencarbonate (MNXM1094693; chebi:17544), CHO3, charge -1, SMILES [H]OC(=O)[O-]
- (4E,15E)-bilirubin IXalpha C8-beta-D-glucuronoside (MNXM1103949; chebi:57767), C39H42N4O12, charge -2, SMILES C=CC1=C(C)/C(=C\C2=C(C)C(CCC(=O)[O-])=C(CC3=C(CCC(=O)O[C@@H]4O[C@H](C(=O)[O-])[C@@H](O)[C@H](O)[C@H]4O)C(C)=C(/C=C4/NC(=O)C(C)=C4C=C)N3)N2)NC1=O

The same reaction in each source database:
- BiGG BILGLCURt (Bilirubin monoglucuronide transport via bicarbonate countertransport): Bicarbonate [extracellular] + Bilirubin monoglucuronide [cytosol] = Bicarbonate [cytosol] + Bilirubin monoglucuronide [extracellular]
